Metabolic pathway analysis
Deciphering Fatty Acid Synthase Inhibition-Triggered Metabolic Flexibility in Prostate Cancer Cells through Untargeted Metabolomics. Ju Eun Oh, et al. Cells. 2020 Nov;9(11):2447. PMC7697567, F12

Overview of metabolic pathway analysis. Blue color boxes indicate a decrease in compounds and metabolic pathways, while red boxes indicate an increase. Bold indicates significantly changed metabolites.
